Organism: Chaetomium globosum (strain ATCC 6205 / CBS 148.51 / DSM 1962 / NBRC 6347 / NRRL 1970) (Soil fungus)

Member: Ubiquinone biosynthesis protein COQ4, mitochondrial, gene COQ4, UniProt Q2H4H9, EC 4.1.1.130
  a 4-hydroxy-3-methoxy-5-(all-trans-polyprenyl)benzoate + H(+) = a 2-methoxy-6-(all-trans-polyprenyl)phenol + CO2 [RHEA:81179]
  Cofactors: Zn(2+)
  Location: Mitochondrion inner membrane; Peripheral membrane protein; Matrix side
  Function: Lyase that catalyzes the C1-decarboxylation of 4-hydroxy-3-methoxy-5-(all-trans-polyprenyl)benzoic acid into 2-methoxy-6-(all-trans-polyprenyl)phenol during ubiquinone biosynthesis.
  Evidence for the pathway: by sequence model

Pathway: ubiquinone biosynthesis (cofactor biosynthesis) in Chaetomium globosum (strain ATCC 6205 / CBS 148.51 / DSM 1962 / NBRC 6347 / NRRL 1970) (Soil fungus).
